CAMKK2: pathway-derived functional interactions
Reactome functional interaction network. Organism: Homo sapiens.

CAMKK2 acts on [catalysis] CAMK1, CAMK4, PRKAA1, PRKAA2, PRKAB1, PRKAB2, PRKAG1, PRKAG2, PRKAG3.
CAMKK2 is acted on by [activation, same complex, same reaction] CALM3.
CAMKK2 is acted on by [expression control] E2F1.